GA25 (cpd26560) in ModelSEED biochemistry

formula C20H23O6, charge -3, mass 362.0; SMILES C=C1C[C@]23C[C@H]1CC[C@H]2[C@]1(C(=O)[O-])CCC[C@@](C)(C(=O)[O-])[C@H]1[C@@H]3C(=O)[O-]; InChIKey XOUJCIPAKFLTCI-POPXMCHDSA-K

Synonyms: gibberellin A25

MetaCyc CPD1F-84; ChEBI 143959

Formed in:
- O2 + 2-Oxoglutarate + Gibberellin A24 => CO2 + Succinate + H+ + GA25 (rxn26530, EC 1.14.11.-)
- 3 O2 + 3 2-Oxoglutarate + Gibberellin A12 => H2O + 3 CO2 + 3 Succinate + H+ + GA25 (rxn54928)
Consumed in:
- O2 + 2-Oxoglutarate + GA25 => CO2 + Succinate + GA13 (rxn24168, EC 1.14.11.-)
- O2 + 2-Oxoglutarate + GA25 => CO2 + Succinate + GA46 (rxn24170, EC 1.14.11.-)